Oxo-glutarate-dehydro-suc-DH-lipoyl (cpd27763) in ModelSEED biochemistry

formula C19H32N2O5R2S2, charge 0; SMILES *CC(=O)[C@H](CCCCNC(=O)CCCCC(S)CCSC(=O)CCC(=O)[O-])[NH2+]*

Synonyms: a [2-oxoglutarate dehydrogenase E2 protein] N6-S-succinyldihydrolipoyl-L-lysine

MetaCyc Oxo-glutarate-dehydro-suc-DH-lipoyl

Formed in:
- 2-Oxoglutarate + H+ + Oxo-glutarate-dehydrogenase-lipoyl <=> CO2 + Oxo-glutarate-dehydro-suc-DH-lipoyl (rxn17746, EC 1.2.4.2)
- Succinyl-CoA + Oxo-glutarate-dehydrogenase-DH-lipoyl <=> CoA + Oxo-glutarate-dehydro-suc-DH-lipoyl (rxn25982, EC 2.3.1.61)